An enzyme class
Reactions measured:
- 3'-Phosphoadenylyl sulfate + Chondroitin 4-sulfate <-> Adenosine 3',5'-bisphosphate + Chondroitin sulfate E
- 3'-Phosphoadenylyl sulfate + Dermatan sulfate <-> Adenosine 3',5'-bisphosphate + Dermatan 4,6-O-disulfate
- 3'-Phosphoadenylyl sulfate + Chondroitin 4-sulfate trisaccharide <-> Adenosine 3',5'-bisphosphate + Chondroitin 4,6-bissulfate trisaccharide

EC 2.8.2.33, N-acetylgalactosamine 4-sulfate 6-O-sulfotransferase (SABIO-RK enzyme)
Other names: 3'-phosphoadenylyl-sulfate:[dermatan]-4-O-sulfo-N-acetyl-D-galactosamine 6-O-sulfotransferase; GalNAc4S-6ST; CHST15 (gene name)
Class: Transferases > Transferring sulfur-containing groups > Sulfotransferases